Relations of Homo sapiens KANSL3 in Comparative Toxicogenomics Database, through Pathway Commons
Gene-to-gene relations here were derived automatically, often by joining two papers through a shared chemical. They need not mean that one gene acts on the other.

KANSL3 has its expression controlled by INS [PMID 28628672].
KANSL3 is affected by 3-isobutyl-1-methyl-7H-xanthine [PMID 28628672]; FR900359 [PMID 37730182]; N(alpha)-methyl-L-tryptophan [PMID 31054353]; all-trans-retinoic acid [PMID 23724009]; benzo[a]pyrene [PMID 27901495]; bisphenol F [PMID 28628672]; cadmium atom [PMID 35301059]; carbamazepine [PMID 25979313]; coumarin [PMID 35688186]; cyclosporin A [PMID 27989131]; dexamethasone [PMID 28628672]; dicrotophos [PMID 28302478]; fulvestrant [PMID 31601247]; indometacin [PMID 28628672]; paracetamol [PMID 29067470, 33387578]; perfluorononanoic acid [PMID 32588087]; valproic acid [PMID 23179753, 25979313, 28001369, 29154799].